MNXR105693: Y+LAT2 Utilized transport

Reaction: Na(+) (MNXM27) [side 1] + L-methionine (MNXM738804) [side 2] + L-phenylalanine (MNXM741664) [side 1] = Na(+) (MNXM27) [side 2] + L-methionine (MNXM738804) [side 1] + L-phenylalanine (MNXM741664) [side 2]
Mass and charge balanced. Transport between compartments.
Compounds:
- Na(+) (MNXM27; chebi:29101), Na, charge 1, SMILES [Na+]
- L-methionine (MNXM738804; chebi:57844), C5H11NO2S, charge 0, SMILES CSCC[C@H]([NH3+])C(=O)[O-]
- L-phenylalanine (MNXM741664; chebi:58095), C9H11NO2, charge 0, SMILES [NH3+][C@@H](CC1=CC=CC=C1)C(=O)[O-]

The same reaction in each source database:
- BiGG r1766 (Y+LAT2 Utilized transport): Sodium [cytosol] + L-Phenylalanine [cytosol] + L-Methionine [extracellular] = L-Methionine [cytosol] + Sodium [extracellular] + L-Phenylalanine [extracellular]
- VMH r1766: Sodium [extracellular] + L-methionine [cytosol] + L-phenylalanine [extracellular] => Sodium [cytosol] + L-methionine [extracellular] + L-phenylalanine [cytosol]
